Pathway: cellulose degradation
Organism: Robillarda sp. (strain Y-20)

Class: Glycan metabolism

Member: Endoglucanase 1, gene eg 1, UniProt P23044, EC 3.2.1.4
  Endohydrolysis of (1->4)-beta-D-glucosidic linkages in cellulose, lichenin and cereal beta-D-glucans.
  Function: Active towards carboxymethyl cellulose.
